Protein: LCP1 (lymphocyte cytosolic protein 1)
Species: Homo sapiens
Database: PhosphoSitePlus regulatory sites
Protein type: Actin-binding; Motility/polarity/chemotaxis
UniProt: P13796

Modified sites with a known effect (1):
- S5 phosphorylation: ___MARGsVSDEEMM | function: molecular association, regulation; intracellular localization; enzymatic activity, induced | process: carcinogenesis, induced; cell motility, induced; cell adhesion, induced; cytoskeletal reorganization; cell adhesion, altered | protein binding: ITGB2 (effect not reported); ITGB2 (induced); ACTA1 (induced) | note: induces MMP-9 activity | PMID 10446213; 16636079; 17294403; 20169155; 23001012; 26631483; 33449151; 33618712
